Ortholog: taperin
KEGG ortholog K24164
Symbol: TPRN

Diseases
  Deafness, autosomal recessive (H00605)

Functional classification
  KEGG Orthology (KO) > Brite Hierarchies > Protein families: genetic information processing > DNA repair and recombination proteins
  DNA repair and recombination proteins > Eukaryotic type > DSBR (double strand breaks repair) > Other DSBR factors > Others

Genes in model organisms
  Homo sapiens (human): TPRN
  Mus musculus (house mouse): Tprn
  Rattus norvegicus (rat): Tprn
  Danio rerio (zebrafish): tprn

References
  Rehman AU et al. Targeted capture and next-generation sequencing identifies C9orf75, encoding taperin, as the mutated gene in nonsyndromic deafness DFNB79. Am J Hum Genet 86:378-88 (2010) doi:10.1016/j.ajhg.2010.01.030
